ZNF532: innate immunity interactions
Curated in InnateDB. Organism: Homo sapiens.

- ZNF532 interacts with ELAVL1 (physical association; ZNF532 rna). anti bait coimmunoprecipitation, epithelial cell, cervical cell line, PMID 19322201